S-Alkyl-L-cysteine (cpd12174) in ModelSEED biochemistry

formula C3H6NO2RS, charge 0, mass 120.0; SMILES *SC[C@H]([NH3+])C(=O)[O-]

Synonyms: S-substituted L-cysteine zwitterions; an S-alkyl-L-cysteine; an S-substituted L-cysteine

KEGG C02749; ChEBI 58717, 82710

Formed in:
- H2O + an N-acetyl-L-cysteine-S-conjugate <=> Acetate + S-Alkyl-L-cysteine (rxn50555)
- H2O + R-S-Cysteinylglycine <=> Glycine + S-Alkyl-L-cysteine (rxn54873)
Consumed in:
- H2O + S-Alkyl-L-cysteine <=> NH3 + Pyruvate + Alkyl thiol (rxn06282, EC 4.4.1.6)
- H2O + S-Alkyl-L-cysteine <=> NH3 + Pyruvate + Thiol (rxn49188)
- Acetyl-CoA + S-Alkyl-L-cysteine <=> CoA + H+ + an N-acetyl-L-cysteine-S-conjugate (rxn49264)
- S-Alkyl-L-cysteine <=> Dehydroalanine + Thiol (rxn51642)